(R)-mandelate:NAD+ 2-oxidoreductase
KEGG reaction R03790

Equation
(R)-Mandelate + NAD+ <=> alpha-Oxo-benzeneacetic acid + NADH + H+

Compounds
  NAD+ (C00003, C21H28N7O14P2)
  NADH (C00004, C21H29N7O14P2)
  H+ (C00080, H)
  (R)-Mandelate (C01983, C8H8O3)
  alpha-Oxo-benzeneacetic acid (C02137, C8H6O3)

Substrate-product pairs
  NAD+ / NADH (RC00001)
  (R)-Mandelate / alpha-Oxo-benzeneacetic acid (RC00240)

Enzymes
  (R)-mandelate dehydrogenase (EC 1.1.1.379)

Cross-references
  RHEA: 43115
